ProTalpha C9 complex
Homo sapiens, CORUM

Synonyms: PTMA-SET complex
Functions: cell population proliferation; negative regulation of apoptotic process
Cell line: FT Jurkat cells
Purification: cross-linking study; mass spectrometry studies of complexes
Reference: PMID 29106904

Subunits (2):
- PTMA (prothymosin alpha): Prothymosin alpha
- SET (SET nuclear proto-oncogene): Protein SET
